ribonuclease H / adenosylcobalamin/alpha-ribazole phosphatase
KEGG ortholog K22316
Symbol: rhnA-cobC
EC: 3.1.26.4, 3.1.3.73

Reactions catalysed
N1-(5-Phospho-alpha-D-ribosyl)-5,6-dimethylbenzimidazole + H2O <=> alpha-Ribazole + Orthophosphate (R04594)

Pathways
Porphyrin metabolism (map00860)
Metabolic pathways (map01100)
Biosynthesis of cofactors (map01240)
DNA replication (map03030)

Modules
Cobalamin biosynthesis, cobyrinate a,c-diamide => cobalamin (M00122)

Functional classification
KEGG Orthology (KO) > Brite Hierarchies > Protein families: genetic information processing > DNA replication proteins
Enzymes > 3. Hydrolases > 3.1  Acting on ester bonds > 3.1.3  Phosphoric-monoester hydrolases > 3.1.3.73  adenosylcobalamin/alpha-ribazole phosphatase
Enzymes > 3. Hydrolases > 3.1  Acting on ester bonds > 3.1.26  Endoribonucleases producing 5'-phosphomonoesters > 3.1.26.4  ribonuclease H
DNA replication proteins > Prokaryotic type > DNA Replication Elongation Factors > Elongation factors (bacterial) > RNase H

Genes in model organisms
Mycobacterium tuberculosis H37Rv: Rv2228c

Cross-references
COG: COG0328 COG0406
GO: 0004523 0043755

References
Watkins HA and Baker EN. Structural and functional characterization of an RNase HI domain from the bifunctional protein Rv2228c from Mycobacterium tuberculosis. J Bacteriol 192:2878-86 (2010) doi:10.1128/JB.01615-09
